Tripelennamine citrate
KEGG drug D06246
Also called: PBZ (TN)

[Properties]
- Formula: C16H21N3. C6H8O7
- Exact mass: 447.2006
- Mol weight: 447.4816

[Efficacy]
- Antiallergic, H1 receptor antagonist

[Targets]
- HRH1

[Pathways of the targets]
- Calcium signaling pathway (hsa04020)
- Neuroactive ligand-receptor interaction (hsa04080)

[Interactions]
- CYP inhibition: CYP2D6

[Class]
- Anti-allergic agent
- DG01557  Histamine receptor antagonist
- DG01482  Histamine receptor H1 antagonist
- Metabolizing enzyme inhibitor
- DG01645  CYP2D6 inhibitor

[Classification]
- Anatomical Therapeutic Chemical (ATC) classification > D DERMATOLOGICALS > D04 ANTIPRURITICS, INCL. ANTIHISTAMINES, ANESTHETICS, ETC. > D04A ANTIPRURITICS, INCL. ANTIHISTAMINES, ANESTHETICS, ETC. > D04AA Antihistamines for topical use > D04AA04 Tripelennamine
- Anatomical Therapeutic Chemical (ATC) classification > R RESPIRATORY SYSTEM > R06 ANTIHISTAMINES FOR SYSTEMIC USE > R06A ANTIHISTAMINES FOR SYSTEMIC USE > R06AC Substituted ethylene diamines > R06AC04 Tripelennamine
- Drug groups > Anti-allergic agent > DG01557  Histamine receptor antagonist > DG01482  Histamine receptor H1 antagonist > DG00383  Tripelennamine
- Drug groups > Metabolizing enzyme inhibitor > DG01645  CYP2D6 inhibitor > DG00383  Tripelennamine
- Target-based classification of drugs > G Protein-coupled receptors > Rhodopsin family > Histamine > HRH1
- Drug metabolizing enzymes and transporters [br08309.html] > Drug metabolizing enzymes

[Comment]
- Phenbenzamine derivative
- ATC code: D04AA04 R06AC04
- Chemical structure group: DG00383

[Cross-references]
- CAS: 6138-56-3
- PubChem: 47207904
- LigandBox: D06246
- NIKKAJI: J231.517C
